Pathway figure: Honokiol abrogates leptin-induced tumor progression by inhibiting Wnt1-MTA1-Beta-catenin signaling axis in a microRNA-34a dependent manner
Paper: Honokiol abrogates leptin-induced tumor progression by inhibiting Wnt1-MTA1-β-catenin signaling axis in a microRNA-34a dependent manner. Dimiter B. Avtanski, et al. Oncotarget. 2015 Jun 30;6(18):16396-16410. PMC4599277, F7
Automatic matches of the figure's words to Homo sapiens gene names (unchecked): STAT3, GSK3B, APC, CTNNB1, WNT1

Caption: Leptin treatment induces phosphorylation of Stat3 leading to increased recruitment of Stat3 to miR34a resulting in repression of miR34a. Inhibition of miR34a allows increased levels of Wnt1 expression in the presence of leptin. Leptin treatment results in stabilization and nuclear localization of βcatenin increasing activation of Wnt/βcatenin responsive genes. Honokiol treatment inhibits leptin-induced phosphorylation of Stat3, releases Stat3 from the conserved Stat3-binding site located in the first intron of miR-34a hence releasing the repressive effects of Stat3 and increasing miR34a expression. miR34a represses Wnt1 expression. Honokiol treatment results in abrogation of Wnt/βcatenin signaling pathway even in the presence of leptin.
